α-cyclopiazonate detoxification

Organisms with evidence: Aspergillus oryzae
Source: MetaCyc

Reaction steps:
1. α-cyclopiazonate + a reduced [NADPH-hemoprotein reductase] + oxygen => 2-oxocyclopiazonate + an oxidized [NADPH-hemoprotein reductase] + H2O (EC 1.14.14.-; RXN-15836)
   enzyme: α-cyclopiazonate hydroxylase [Aspergillus oryzae], encoded by CpaH (C9K202)

Genes (1): CpaH

Identifier: PWY-7558
Synonyms: α-cyclopiazonate detoxification
Pathway class: Alkaloid Biosynthesis
Expected taxonomic range: Aspergillaceae; Fungi
